Pathway figure: MiR-23b/27b/24-1 Cluster Inhibits Hepatic Fibrosis by Inactivating Hepatic Stellate Cells
Paper: The miR-23b/27b/24-1 Cluster Inhibits Hepatic Fibrosis by Inactivating Hepatic Stellate Cells. Lin-Yan Wan, et al. Cell Mol Gastroenterol Hepatol. 2022;13(5):1393-1412. PMC8938281, F10
Automatic matches of the figure's words to Homo sapiens gene names (unchecked): SMAD4, SMAD5, SMAD1, SMAD6, ETS1, LOX, ITGA2, SMAD2, SMAD3, TGFB2, ITGA5, SMAD7

Caption: Mechanisms by which the miRNA-23b/27b/24-1 cluster inhibits HSC activation. ① Gremlin1 expression, down-regulation, synthesis, secretion, and related functions. ② LOX expression, down-regulation, synthesis, secretion, and ECM crosslinking. ③ ITG2/5 expression, down-regulation, synthesis, secretion, and binding with collagens. ④ TGF-β2 expression, down-regulation, synthesis, secretion, and promotion of the TGF-β signaling pathway. ⑤ CTGF expression, synthesis, secretion, and related functions. ⑥ TIMP1 expression, synthesis, secretion, and inhibiting MMP expression. ⑦ Collagen expression, synthesis, secretion, and degradation. BMPR, bone morphogenetic protein receptor; CTGFR, connective tissue growth factor receptor; MAPK, mitogen-activated protein kinase.
